Reaction: acetyl-CoA (MNXM1104266) + Acyl-CoA (MNXM729265) = 3-Oxoacyl-CoA (MNXM1105943) + CoA (MNXM727276)
Not balanced or not checked.

The same reaction in each source database:
- BiGG: Acetyl-CoA + Acyl-CoA = Coenzyme A + 3-Oxoacyl-CoA

Names: acetyl-CoA C-acyltransferase
EC numbers: 2.3.1.16 (acetyl-CoA C-acyltransferase)
Source identifiers: BiGG KATp
MetaNetX MNXR145333
